MNXR161742: Phospholipid: diacylglycerol acyltransferase (14:0/16:1(9Z)/16:0)

Reaction: 1,2-Diacyl-sn-glycerol(14:0/16:1(9Z)) (MNXM1091499) + Phosphatidylcholine(16:1(9Z)/16:0) (MNXM1093734) = 1-16:1(9Z)-2-lysophosphatidylcholine (MNXM1091650) + Triacylglycerol (14:0/16:1(9Z)/16:0) (MNXM1094159)
Not balanced or not checked.
Compounds:
- 1,2-Diacyl-sn-glycerol(14:0/16:1(9Z)) (MNXM1091499; biggM:12dgr1401619Z)
- Phosphatidylcholine(16:1(9Z)/16:0) (MNXM1093734; biggM:pc1619Z160)
- 1-16:1(9Z)-2-lysophosphatidylcholine (MNXM1091650; biggM:1agpc161)
- Triacylglycerol (14:0/16:1(9Z)/16:0) (MNXM1094159; biggM:tag1401619Z160)

The same reaction in each source database:
- BiGG PLDAGAT_MYRS_HDE_PALM_PC_3_c (Phospholipid: diacylglycerol acyltransferase (14:0/16:1(9Z)/16:0)): 1-16:1(9Z)-2-lysophosphatidylcholine + Triacylglycerol (14:0/16:1(9Z)/16:0) = 1,2-Diacyl-sn-glycerol(14:0/16:1(9Z)) + Phosphatidylcholine(16:1(9Z)/16:0)
